Deleted entry
EC 3.4.99.20
Class: Hydrolases > Acting on peptide bonds (peptidases) > Endopeptidases of unknown catalytic mechanism (sub-subclass is currently empty)

## Comment
Deleted entry: Scopulariopsis proteinase

## History
EC 3.4.99.20 created 1972, deleted 1992
